Reaction: adenosylcob(III)inamide-GDP (MNXM1101279) + 5-hydroxybenzimidazole ribotide phosphate (MNXM818816) = GMP (MNXM1101285) + 3 H(+) (MNXM1) + Coalpha-[alpha-(5-hydroxybenzimidazolyl)]-Cobeta-adenosylcobamide 5'-phosphate (MNXM818836)
Mass and charge balanced.
Compounds:
- adenosylcob(III)inamide-GDP (MNXM1101279; chebi:60487), C68H95CoN21O21P2, charge -1, SMILES CC1=C2N3[C@H]([C@H](CC(N)=O)[C@@]2(C)CCC(=O)NC[C@@H](C)OP(=O)([O-])OP(=O)([O-])OC[C@H]2O[C@@H](N4C=NC5=C4N=C(N)NC5=O)[C@H](O)[C@@H]2O)[C@]2(C)[N+]4=C(C(C)=C5[N+]6=C(C=C7[N+](=C1[C@@H](CCC(N)=O)C7(C)C)[Co-2]364C[C@H]1O[C@@H](N3C=NC4=C3N=CN=C4N)[C@H](O)[C@@H]1O)[C@@H](CCC(N)=O)[C@]5(C)CC(N)=O)[C@@H](CCC(N)=O)[C@]2(C)CC(N)=O
- 5-hydroxybenzimidazole ribotide phosphate (MNXM818816; metacycM:CPD-20830), C12H13N2O8P, charge -2, SMILES O=P([O-])([O-])OC[C@H]1O[C@H](N2C=NC3=C2C=CC(O)=C3)[C@H](O)[C@@H]1O
- GMP (MNXM1101285; chebi:58115), C10H12N5O8P, charge -2, SMILES NC1=NC2=C(N=CN2[C@@H]2O[C@H](COP(=O)([O-])[O-])[C@@H](O)[C@H]2O)C(=O)N1
- H(+) (MNXM1; mnx:PROTON), H, charge 1, SMILES [H+]
- Coalpha-[alpha-(5-hydroxybenzimidazolyl)]-Cobeta-adenosylcobamide 5'-phosphate (MNXM818836; seedM:cpd31445), C70H93CoN18O21P2, charge -4, SMILES CC1=C2N3C(=C(CCC(N)=O)[C@]2(C)CC(N)=O)C=C2[N+]4=C(C(C)=C5N6[C@@H]7[C@H](CC(N)=O)[C@@]5(C)CCC(=O)NC[C@@H](C)OP(=O)([O-])O[C@H]5[C@@H](O)[C@H](O[C@@H]5COP(=O)([O-])[O-])[N+]5=CN(C8=CC([O-])=CC=C85)[Co-3]364(C[C@H]3O[C@@H](N4C=NC5=C(N)N=CN=C54)[C@H](O)[C@@H]3O)[N+]3=C1[C@@H](CCC(N)=O)[C@](C)(CC(N)=O)[C@]73C)[C@@H](CCC(N)=O)C2(C)C

The same reaction in each source database:
- MetaCyc: adenosylcobinamide-GDP + 5-hydroxybenzimidazole ribotide phosphate => Coalpha-[alpha-(5-hydroxybenzimidazolyl)]-Cobeta-adenosylcobamide 5'-phosphate + GMP + H+
- ModelSEED: Adenosylcobinamide-GDP + 5-hydroxybenzimidazole ribotide phosphate = H+ + GMP + Coalpha-[alpha-(5-hydroxybenzimidazolyl)]-Cobeta-adenosylcobamide 5'-phosphate

Names: adenosylcobinamide-GDP ribazoletransferase
EC numbers: 2.7.8.26 (adenosylcobinamide-GDP ribazoletransferase)
Source identifiers: MetaCyc RXN-19303, ModelSEED rxn46006
MetaNetX MNXR186636
